RPL35B (SGD:S000002295)
Organism: Saccharomyces cerevisiae S288C
Type: Gene Ontology causal activity model

Annotated activities:
- RPL35B acts in maturation of LSU-rRNA from tricistronic rRNA transcript (SSU-rRNA, 5.8S rRNA, LSU-rRNA) [PMID 20392820]
- RPL35B acts in cytoplasmic translation [PMID 11983894]
- RPL35B has structural constituent of ribosome [PMID 11983894]
Other statements:
- RPL35B (part of cytosolic large ribosomal subunit) [PMID 11983894]
- RPL35B (part of preribosome, large subunit precursor) [PMID 20392820]